BT474 Breast Cell Line Short-term ErbB Network (SBML model, repository sybila/biodivine-boolean-models)

Publication: PMID 24970389

Background Despite promising progress in targeted breast cancer therapy, drug resistance remains challenging. The monoclonal antibody drugs trastuzumab and pertuzumab as well as the small molecule inhibitor erlotinib were designed to prevent ErbB-2 and ErbB-1 receptor induced deregulated protein signalling, contributing to tumour progression. The oncogenic potential of ErbB receptors unfolds in case of overexpression or mutations. Dimerisation with other receptors allows to bypass pathway blockades. Our intention is to reconstruct the ErbB network to reveal resistance mechanisms. We used longitudinal proteomic data of ErbB receptors and downstream targets in the ErbB-2 amplified breast cancer cell lines BT474, SKBR3 and HCC1954 treated with erlotinib, trastuzumab or pertuzumab, alone or combined, up to 60 minutes and 30 hours, respectively. In a Boolean modelling approach, signalling networks were reconstructed based on these data in a cell line and time course specific manner, including prior literature knowledge. Finally, we simulated network response to inhibitor combinations to detect signalling nodes reflecting growth inhibition. Results The networks pointed to cell line specific activation patterns of the MAPK and PI3K pathway. In BT474, the PI3K signal route was favoured, while in SKBR3, novel edges highlighted MAPK signalling. In HCC1954, the inferred edges stimulated both pathways. For example, we uncovered feedback loops amplifying PI3K signalling, in line with the known trastuzumab resistance of this cell line. In the perturbation simulations on the short-term networks, we analysed ERK1/2, AKT and p70S6K. The results indicated a pathway specific drug response, driven by the type of growth factor stimulus. HCC1954 revealed an edgetic type of PIK3CA-mutation, contributing to trastuzumab inefficacy. Drug impact on the AKT and ERK1/2 signalling axes is mirrored by effects on RB and RPS6, relating to phenotypic events like cell growth or proliferation. Therefore, we additionally analysed RB and RPS6 in the long-term networks. Conclusions We derived protein interaction models for three breast cancer cell lines. Changes compared to the common reference network hint towards individual characteristics and potential drug resistance mechanisms. Simulation of perturbations were consistent with the experimental data, confirming our combined reverse and forward engineering approach as valuable for drug discovery and personalised medicine.

Compartments: extracellular; cytosol

Species
- EGF [extracellular]: symbol S_2; fixed. Epidermal growth factor UniProt ID: P01133 Gene Name: EGF Gene ID: 1950
- HRG [extracellular]: symbol S_3; fixed
- pertuzumab [extracellular]: symbol S_6; fixed. Drug pertuzumab
- trastuzumab [extracellular]: symbol S_10; fixed. Drug trastuzumab
- erlotinib [extracellular]: symbol S_11; fixed. Drug erlotinib
- PDK1 [cytosol]: symbol S_1; initial 0; levels 0-1. PDK1 = pyruvate dehydrogenase kinase, isozyme 1 UniProt ID: O15530 Gene Name: PDK1
- PKCa [cytosol]: symbol S_4; initial 0; levels 0-1. Protein Kinase C, alpha UniProt ID: P17252
- MEK1_2 [cytosol]: symbol S_5; initial 0; levels 0-1. MAP2K1 = mitogen-activated protein kinase kinase 1 UniProt ID: Q02750 Gene Name: MAP2K1 Gene ID: 5604 MAP2K2 = mitogen-activated protein kinase kinase 2
- ERK1_2 [cytosol]: symbol S_7; initial 0; levels 0-1. Mitogen-activated protein kinase 3 (ERK1) UniProt ID: P27361 Gene Name: MAPK1 Gene ID: 55
- mTOR [cytosol]: symbol S_8; initial 0; levels 0-1. Mammalian target of rapamycin UniProt ID: P42345 Gene Name: MTOR Gene ID: 2475
- p70S6K [cytosol]: symbol S_9; initial 0; levels 0-1. Ribosomal protein S6 kinase, 70kDa, polypeptide 1 UniProt ID: P23443
- ERBB3 [cytosol]: symbol S_12; initial 0; levels 0-1. v-erb-b2 erythroblastic leukemia viral oncogene homolog 3 (avian) Receptor tyrosine-protein kinase erbB-3
- AKT [cytosol]: symbol S_13; initial 0; levels 0-1. v-akt murine thymoma viral oncogene homolog 1 [Homo sap
- ERBB2 [cytosol]: symbol S_14; initial 0; levels 0-1. v-erb-b2 erythroblastic leukemia viral oncogene homolog 2, neuro/glioblastoma derived oncogene homolog (avian)
- ERBB1 [cytosol]: symbol S_15; initial 0; levels 0-1. Epidermal growth factor receptor
- PLCg [cytosol]: symbol S_16; initial 0; levels 0-1. PLCG1 = phospholipase C, gamma 1 UniProt ID: P19174

Logical rules
- PDK1 [cytosol]: level 1 if S_15 = 1 or S_1 = 1 or S_12 = 1 or S_5 = 1 or S_14 = 1; otherwise 0
   inputs: PDK1 [cytosol] (activates), ERBB2 [cytosol] (activates), ERBB3 [cytosol] (activates), ERBB1 [cytosol] (activates), MEK1_2 [cytosol] (activates)
   MEK1_2 activates PDK1 [1]. PDK1 activates PDK1 [1]. ERBB1 activates PDK1 [1, 2, 3, 4, 5]. ERBB2 activates PDK1 [1, 2, 3, 6]. ERBB3 activates PDK1 [1, 3, 5, 7].
- PKCa [cytosol]: level 1 if S_16 = 1 or S_4 = 1; otherwise 0
   inputs: PLCg [cytosol] (activates), PKCa [cytosol] (activates)
   PKCa activates itself [1]. PLCg activates PKCa [1, 2].
- MEK1_2 [cytosol]: level 1 if S_12 = 1 or S_15 = 1 or S_5 = 1 or S_14 = 1; otherwise 0
   inputs: ERBB2 [cytosol] (activates), ERBB3 [cytosol] (activates), ERBB1 [cytosol] (activates), MEK1_2 [cytosol] (activates)
   MEK1_2 positively regulates itself [1]. ERBB1 activates MEK1_2 [1, 2, 3, 4]. ERBB2 activates MEK1_2 [1, 3, 4]. ERBB3activates MEK1_2 [1, 3, 5].
- ERK1_2 [cytosol]: level 1 if S_5 = 1 or S_7 = 1 or S_6 = 1 or S_2 = 1; otherwise 0
   inputs: pertuzumab [extracellular] (activates), EGF [extracellular] (activates), MEK1_2 [cytosol] (activates), ERK1_2 [cytosol] (activates)
   ERK1_2 activates itself [1]. EGF activates ERK1_2 [1]. MEK1_2 activates ERK1_2 [1, 2]. Pertuzumab activates ERK1_2 [1].
- mTOR [cytosol]: level 1 if S_13 = 1 or S_8 = 1 or S_6 = 1; otherwise 0
   inputs: pertuzumab [extracellular] (activates), mTOR [cytosol] (activates), AKT [cytosol] (activates)
   mtor positively regulates itself [1]. AKT positively regulates mtor [1, 2]. pertuzumab positively regulates mtor [1].
- p70S6K [cytosol]: level 1 if S_9 = 1 or S_13 = 1 or S_7 = 1 or S_8 = 1; otherwise 0
   inputs: p70S6K [cytosol] (activates), mTOR [cytosol] (activates), AKT [cytosol] (activates), ERK1_2 [cytosol] (activates)
   p70S6K activates itself [1]. AKT activates p70S6K [1, 2]. ERK1_2 activates p70S6K [1, 3]. mTOR activates p70S6K [1, 4].
- ERBB3 [cytosol]: level 1 if S_3 = 1 and not (S_6 = 1 or S_6 = 1 or S_11 = 1) or S_12 = 1 and not (S_6 = 1 or S_6 = 1 or S_11 = 1); otherwise 0
   inputs: pertuzumab [extracellular] (inhibits), HRG [extracellular] (activates), ERBB3 [cytosol] (activates), erlotinib [extracellular] (inhibits)
   ERBB3 positvely self-regulates [1]. HRG activates ERBB3 [1, 4]. The drug erlotinib inhibits ERBB3 [1, 2, 3]. The drug pertuzumab inhibits ERBB3 [1, 2, 5].
- AKT [cytosol]: level 1 if S_12 = 1 or S_1 = 1 or S_8 = 1 or S_13 = 1; otherwise 0
   inputs: PDK1 [cytosol] (activates), ERBB3 [cytosol] (activates), mTOR [cytosol] (activates), AKT [cytosol] (activates)
   AKT activates itself [1].  mTOR activates AKT [1, 6]. PDK1 activates AKT [1
- ERBB2 [cytosol]: level 1 if S_12 = 1 and not (S_11 = 1 or S_10 = 1 or S_6 = 1) or S_14 = 1 and not (S_11 = 1 or S_10 = 1 or S_6 = 1) or S_2 = 1 and not (S_11 = 1 or S_10 = 1 or S_6 = 1); otherwise 0
   inputs: ERBB2 [cytosol] (activates), trastuzumab [extracellular] (inhibits), pertuzumab [extracellular] (inhibits), ERBB3 [cytosol] (activates), erlotinib [extracellular] (inhibits), EGF [extracellular] (activates)
   ERBB2 positively self-regulates [1]. EGF activates ERBB2 [1]. ERBB3 activates ERBB2 [1]. The drug erlotinib inhibits ErbB2 [1, 2, 3]. The drug pertuzumab inhibits ErbB2 [1, 4]. The drug trastuzumab inhibits ErbB2 [1, 4].
- ERBB1 [cytosol]: level 1 if S_15 = 1 and not (S_11 = 1 or S_6 = 1) or S_2 = 1 and not (S_11 = 1 or S_6 = 1) or S_16 = 1 and not (S_11 = 1 or S_6 = 1); otherwise 0
   inputs: pertuzumab [extracellular] (inhibits), PLCg [cytosol] (activates), erlotinib [extracellular] (inhibits), ERBB1 [cytosol] (activates), EGF [extracellular] (activates)
   ERBB1 positively regulates itself [1]. EGF positively regulates ERBB1 [1, 2, 3, 4]. PLCg activates ERBB1 [1, 7]. Erlotinib inhibits ERBB1 [1, 5]. Pertuzumab inhibits ERBB1 [1, 3, 6]
- PLCg [cytosol]: level 1 if S_15 = 1 or S_16 = 1 or S_14 = 1 or S_12 = 1 or S_2 = 1; otherwise 0
   inputs: ERBB2 [cytosol] (activates), PLCg [cytosol] (activates), ERBB3 [cytosol] (activates), ERBB1 [cytosol] (activates), EGF [extracellular] (activates)
   PLCgamma activates itself [1]. EGF activates PLCgamma [1]. ERBB1 activates PLCg [1, 2, 3]. ERBB2 activates PLCg [1, 4]. ERBB3 activates PLCg [1, 2, 5, 6, 7, 8].